Target: GPR143
Organism: Homo sapiens
Identifier: P51810
Protein name: G protein-coupled receptor 143

Regulation collected from pathway and interaction resources:
Signalling regulators without a cited paper, each acts on GPR143: TYR [CellPhoneDB]
MITF (Microphthalmia-associated transcription factor) induces transcription of GPR143 [PAZAR, TFactS, DoRothEA confidence A; PMID 19067971, 1999537]
6047 acts on GPR143 [Guide2Pharma; PMID 18828673]

Intercellular roles and location: cell surface, extracellular, intracellular, plasma membrane, plasma membrane transmembrane, receptor, transmembrane